Complex: Nuclear exosome complex, DIS3-EXOSC10 variant
Organism: Homo sapiens
Complex Portal accession: CPX-476
Also called: Nuclear exosome complex, RRP44-RRP6 variant
Assembly: Heteroundecamer

3' -5' exo- and endoribonuclease complex that is involved in RNA maturation and degradation which include the removal of unstable and aberrant transcripts and may also regulate the levels of specific transcripts in response to environmental factors. Restricted to processing linear and circular single-stranded RNAs only. RNAs with complex secondary structures, particularly at the 3' end of the molecule, may have to be unwound or pre-processed by co-factors prior to entering the complex. Although some RNAs may be targeted directly to the catalytic subunits, the majority of substrates enter the barrel-like structure of the exosome through a pore at the centre of the cap and are threaded through the central channel in a 3' to 5' orientation. The ribonuclease activity of the catalytic subunits facilitates the degradation process. A number of different exosome variants exist in the cell that are distinguished by the inclusion of their respective catalytic subunit(s): the main cytoplasmic exosome with DIS3L (CPX-592) or DIS3L and EXOSC10 (CPX-600), the main nuclear exosome with DIS3 and EXOSC10 (this complex), the nucleolar exosome with EXOSC10 (CPX-591) and a rare variant found in both, the nucleus and cytosol, (CPX-593). The nuclear RNA exosome is involved in a) proper maturation of most RNA species such as intron-removal from pre-mRNAs and tRNA precursors and rRNA, snRNA, snoRNA, lncRNA and enhancer RNA processing, especially the removal of their 3-prime ends, b) the elimination of RNA processing by-products and non-coding, cryptic transcripts, such as promoter-upstream transcripts (PROMPTs), enhancer RNAs (eRNAs), heterochromatin-forming repetitive elements (ribosomal DNA repeats and centromeres) and long non-coding RNAs, c) the elimination of mRNAs with processing defects and mRNAs that fail to undergo proper splicing or 3-prime end formation and d) gene expression either by mRNA processing or coordination of intron retention leading to regulation of decay of otherwise intact mRNAs. Nuclear exosome activity therefore limits or excludes export of target RNAs to the cytoplasm. Possibly involved in the degradation of mRNAs with defects in their co-transcriptional packaging into ribonucleoprotein particles (mRNPs), retention of aberrant transcripts on the chromatin, immunoglobulin (Ig) class switch recombination (CSR), Ig variable region somatic hypermutation (SHM) transcription termination or DNA damage repair processes. A small amount of this complex has also been found in the cytoplasm.

Properties: The RNA exosome contains a catalytically inactive but evolutionarily conserved core complex of 9 subunits (Exo-9). This barrel-shaped Exo-9 is formed by a hexameric ring of RNase PH domain-containing subunits EXOSC4 (RRP41) - EXOSC9 (RRP45), EXOSC5 (RRP46) - EXOSC8 (RRP43) and EXOSC6 (MTR3) - EXOSC7 (RRP42), and a peripheral cap consisting of S1 domain-containing components EXOSC1 (CSL4), EXOSC2 (RRP4) and EXOSC3 (RRP40) located on the top of the ring structure. Exo-9 has no exoribonuclease activity although an active site created in the binding surface of EXOSC4-EXOSC9 may provide very low phosphorolytic activity. Exo-9 facilitates the binding and presentation of RNA for ribonucleolysis and serves as a scaffold for the association with the catalytic subunits. Full ribonuclease activity is only achieved when DIS3 (RRP44) and EXOSC10 (RRP6) bind to the base of Exo-9 and to its cap-side, respectively. Manganese(2+) (Mn2+, CHEBI:29035) may replace Mg2+ as cofactor.

Gene Ontology: 3'-5'-exoribonuclease activity (GO:0000175); 3'-5'-exoribonuclease activity (GO:0000175); endoribonuclease activity, producing 5'-phosphomonoesters (GO:0016891); RNA processing (GO:0006396); RNA binding (GO:0003723); nuclear exosome (RNase complex) (GO:0000176); RNA catabolic process (GO:0006401); nucleus (GO:0005634)

Components:
magnesium(2+) (CHEBI:18420), 4 copies
EXOSC10 (Exosome complex component 10, UniProt Q01780), 1 copy
EXOSC9 (Exosome complex component RRP45, UniProt Q06265), 1 copy
EXOSC2 (Exosome complex component RRP4, UniProt Q13868), 1 copy
EXOSC7 (Exosome complex component RRP42, UniProt Q15024), 1 copy
EXOSC6 (Exosome complex component MTR3, UniProt Q5RKV6), 1 copy
EXOSC8 (Exosome complex component RRP43, UniProt Q96B26), 1 copy
EXOSC4 (Exosome complex component RRP41, UniProt Q9NPD3), 1 copy
EXOSC5 (Exosome complex component RRP46, UniProt Q9NQT4), 1 copy
EXOSC3 (Exosome complex component RRP40, UniProt Q9NQT5), 1 copy
DIS3 (Exosome complex exonuclease RRP44, UniProt Q9Y2L1), 1 copy
EXOSC1 (Exosome complex component CSL4, UniProt Q9Y3B2), 1 copy

Disease: Pontocerebellar hypoplasia type 1 (PCH1) [MONDO:0016396]: a clinically and genetically heterogeneous group of autosomal recessive disorders with a prenatal onset characterized by diffuse muscular atrophy secondary to pontocerebellar hypoplasia and spinal cord anterior horn cell degeneration resulting in early death.; Linked with autoimmune diseases, spinal muscular atrophy and multiple myeloma.
EC: 3.1.26, 3.1.13
Reactome: R-HSA-429971
PDB structures: 2nn6
Evidence: biological system reconstruction evidence based on inference from background scientific knowledge used in manual assertion (ECO:0005547)
References: PMID 23439679, PMID 20531386, PMID 17174896, PMID 26726035, PMID 23352926, PMID 24525139, PMID 23910895